generic acyl-coa for wax esters (cpd16599) in ModelSEED biochemistry

Formed in:
- 0.24 Palmitoyl-CoA + 0.315 cis-hexadec-7-enoyl-coa + 0.445 cis-octadec-9-enoyl-coa <=> generic acyl-coa for wax esters (rxn12349)
Consumed in:
- generic acyl-coa for wax esters + generic acyl alcohol for wax esters <=> CoA + generic wax esters (rxn12359)